Type: protein
Organism: Homo sapiens

Curated causal relations that act on it:
PRKAA1 (5'-AMP-activated protein kinase catalytic subunit alpha-1) stabilizes [this protein] by phosphorylation at Thr222 (ITIAFLAtLITQFLV).
  Evidence (PMID 30733434; Homo sapiens, HEK-293 cell): Here we report that AMPK interacts with and mediates phosphorylation of Insig. Thr222 phosphorylation following AMPK activation is required for protein stabilization of Insig-1, inhibition of cleavage and processing of SREBP-1, and lipogenic gene expression in response to metformin or A769662. AMPKα1 subunit associates with Insig-1 in a dose-dependent manner.

AMFR (E3 ubiquitin-protein ligase AMFR) destabilizes [this protein] by ubiquitination.
  Evidence (PMID 25003069; Homo sapiens): The ubiquitination of Insig-1 is mediated by gp78 and regulated by sterols. gp78 mediates the degradation of Insig-1 and Insig-2.

RNF139 (E3 ubiquitin-protein ligase RNF139) down-regulates the quantity of [this protein] by ubiquitination.
  Evidence (PMID 20068067; Homo sapiens, HEK-293 cell): TRC8/RNF139 encodes an endoplasmic reticulum-resident E3 ubiquitin ligase that inhibits growth in a RING- and ubiquitylation-dependent manner. TRC8 also contains a predicted sterol-sensing domain. Here, we report that TRC8 protein levels are sterol responsive and that it binds and stimulates ubiquitylation of the endoplasmic reticulum anchor protein INSIG. Thus, we conclude that INSIG-1 and 2 physically interact with TRC8, and that TRC8 enhances ubiquitylation of INSIG-1 in a RING-dependent manner

Regulated entity: INSIG1
Identifier: O15503
Protein name: Insulin-induced gene 1 protein